Complex: AR-KAT7 complex
Species: Homo sapiens
Database: CORUM
Description: Contrary to other HAT (Histone acetyltransferases) proteins, KAT7 (HBO1) acts as an androgen receptor (AR) corepressor, inhibiting hormone-dependent AR activation.
Synonyms: AR-HBO1 complex
Functions: nucleus; regulation of DNA-templated transcription; response to testosterone
Drugs: Using a luciferase reporter assay in CV-1 cells, it was shown that (the non-FDA approved drug) DHT inhibits transcription activity of the AR-KAT7 complex (PMID: 10930412).
Cell line: CV-1 cells
Purification: two hybrid; gst pull down
Reference: PMID 10930412

Subunits (2):
- AR (androgen receptor): Androgen receptor
- KAT7 (lysine acetyltransferase 7): Histone acetyltransferase KAT7
